Organism: Aliivibrio fischeri (strain ATCC 700601 / ES114) (Vibrio fischeri)

Member: Phosphatidylglycerol--prolipoprotein diacylglyceryl transferase, gene lgt (VF_0459), UniProt Q5E7P2, EC 2.5.1.145
  L-cysteinyl-[prolipoprotein] + a 1,2-diacyl-sn-glycero-3-phospho-(1'-sn-glycerol) = an S-1,2-diacyl-sn-glyceryl-L-cysteinyl-[prolipoprotein] + sn-glycerol 1-phosphate + H(+) [RHEA:56712]
  Location: Cell inner membrane; Multi-pass membrane protein
  Evidence for the pathway: by sequence model

Pathway: lipoprotein biosynthesis (diacylglyceryl transfer) (protein modification) in Aliivibrio fischeri (strain ATCC 700601 / ES114) (Vibrio fischeri).
